Curated chemical-gene interactions, Comparative Toxicogenomics Database
Organism: Mus musculus

The compound analog results in decreased activity of protein:
- Ephx2 (PMID 15798002)

The compound results in decreased stability of mRNA:
- Hmox1 (PMID 11592956)

The compound results in increased expression of mRNA:
- Hmox1 (PMID 11592956)

The compound results in increased expression of protein:
- Hmox1 (PMID 11592956)

The compound analog binds to protein:
- Ppara (PMID 15798002)

The compound analog results in increased activity of protein:
- Ppara (PMID 15798002)

Interactions in context:
- BMAL1 gene mutant form results in increased abundance of the compound (PMID 27056296)
- GLUL protein affects the chemical synthesis of the compound (PMID 20064933)
- the compound analog binds to and results in increased activity of HCAR2 protein (PMID 18029181)
- 1,3-dimethylthiourea inhibits the reaction [the compound results in increased expression of HMOX1 mRNA] (PMID 11592956)
- Acetylcysteine inhibits the reaction [the compound results in increased expression of HMOX1 mRNA] (PMID 11592956)
- Glucagon analog inhibits the reaction [LEPR gene mutant form results in increased abundance of the compound] (PMID 29988851)
- LEPR gene mutant form results in increased abundance of the compound (PMID 29988851, 36066211)
- swietenine inhibits the reaction [LEPR gene mutant form results in increased abundance of the compound] (PMID 36066211)
- Acrylamide inhibits the reaction [SLC14A1 protein affects the transport of the compound] (PMID 17506977)
- methylformamide inhibits the reaction [SLC14A1 protein affects the transport of the compound] (PMID 17506977)
- Methylurea Compounds analog inhibits the reaction [SLC14A1 protein affects the transport of the compound] (PMID 17506977)
- methylurea inhibits the reaction [SLC14A1 protein affects the transport of the compound] (PMID 17506977)
- SLC14A1 protein affects the transport of the compound (PMID 17506977)
- Thiourea inhibits the reaction [SLC14A1 protein affects the transport of the compound] (PMID 17506977)
- SLC14A2 protein results in increased uptake of the compound (PMID 16380458)

Effects on cell and tissue processes:
- N-(benzyloxycarbonyl)-phenylalanyl-tyrosinal inhibits the reaction [[Trichloroethylene results in decreased glomerular filtration] which results in increased abundance of the compound], in Serum (PMID 32763311)
- [Trichloroethylene results in decreased glomerular filtration] which results in increased abundance of the compound, in Serum (PMID 32763311)
- 4-phenylbutyric acid inhibits the reaction [[Mercuric Chloride results in decreased urate metabolic process] which results in increased abundance of the compound], in Serum (PMID 32879258)
- [Acetaminophen results in decreased urate metabolic process] which results in increased abundance of the compound, in Blood (PMID 30099449)
- Allopurinol inhibits the reaction [[[Biological Products co-treated with potassium oxonate] results in decreased urate metabolic process] which results in increased abundance of the compound], in Serum (PMID 34044073)
- [aristolochic acid I results in decreased urate metabolic process] which results in increased abundance of the compound, in Serum (PMID 26204831)
- [aristolochic acid I results in decreased urate metabolic process] which results in increased abundance of the compound, in Blood (PMID 31009690)
- ATG7 gene mutant form inhibits the reaction [trichostatin A inhibits the reaction [[Cisplatin results in decreased urate metabolic process] which results in increased abundance of the compound]], in Serum (PMID 29476062)
- ATG7 gene mutant form promotes the reaction [[Cisplatin results in decreased urate metabolic process] which results in increased abundance of the compound], in Serum (PMID 29476062)
- baicalein inhibits the reaction [[[Biological Products co-treated with potassium oxonate] results in decreased urate metabolic process] which results in increased abundance of the compound], in Serum (PMID 34044073)
- baicalin inhibits the reaction [[aristolochic acid I results in decreased urate metabolic process] which results in increased abundance of the compound], in Serum (PMID 26204831)
- baicalin inhibits the reaction [[[Biological Products co-treated with potassium oxonate] results in decreased urate metabolic process] which results in increased abundance of the compound], in Serum (PMID 34044073)
- [[Biological Products co-treated with potassium oxonate] results in decreased urate metabolic process] which results in increased abundance of the compound, in Serum (PMID 34044073)
- [Chlorpyrifos results in decreased urate metabolic process] which results in increased abundance of the compound, in Serum (PMID 32715474)
- Cilastatin inhibits the reaction [[Vancomycin results in decreased urate metabolic process] which results in increased abundance of the compound], in Blood (PMID 28549670)
- [Cisplatin results in decreased urate metabolic process] which results in increased abundance of the compound, in Serum (PMID 28119452, 29476062, 35367536)
- Curcumin analog inhibits the reaction [[Streptozocin results in decreased urate metabolic process] which results in increased abundance of the compound], in Blood (PMID 28700904)
- Curcumin inhibits the reaction [[Streptozocin results in decreased urate metabolic process] which results in increased abundance of the compound], in Blood (PMID 28700904)
- [Cyclosporine results in decreased urate metabolic process] which results in increased abundance of the compound, in Plasma (PMID 27585667)
- [[Dietary Fats co-treated with Streptozocin] results in decreased urate metabolic process] which results in increased abundance of the compound, in Plasma (PMID 29988851)
- [Dietary Fats results in decreased urate metabolic process] which results in increased abundance of the compound, in Plasma (PMID 29988851)
- [Estrogens deficiency results in decreased urate metabolic process] which results in increased abundance of the compound, in Plasma (PMID 30453296)
- ethyl 6-(N-(2-chloro-4-fluorophenyl)sulfamoyl)cyclohex-1-ene-1-carboxylate inhibits the reaction [[Cyclosporine results in decreased urate metabolic process] which results in increased abundance of the compound], in Plasma (PMID 27585667)
- Glucagon analog inhibits the reaction [[[Dietary Fats co-treated with Streptozocin] results in decreased urate metabolic process] which results in increased abundance of the compound], in Plasma (PMID 29988851)
- Glucagon analog inhibits the reaction [[Dietary Fats results in decreased urate metabolic process] which results in increased abundance of the compound], in Plasma (PMID 29988851)
- [Lithium Carbonate results in decreased urate metabolic process] which results in increased abundance of the compound, in Serum (PMID 34984798)
- Melatonin inhibits the reaction [[Cisplatin results in decreased urate metabolic process] which results in increased abundance of the compound], in Serum (PMID 35367536)
- [Mercuric Chloride results in decreased urate metabolic process] which results in increased abundance of the compound, in Serum (PMID 32879258)
- N-(benzyloxycarbonyl)-phenylalanyl-tyrosinal inhibits the reaction [[Trichloroethylene results in decreased urate metabolic process] which results in increased abundance of the compound], in Serum (PMID 33132242)
- [Paraquat results in decreased urate metabolic process] which results in increased abundance of the compound, in Serum (PMID 33838153)
- rhyncophylline inhibits the reaction [[Paraquat results in decreased urate metabolic process] which results in increased abundance of the compound], in Serum (PMID 33838153)
- Rotenone inhibits the reaction [[Acetaminophen results in decreased urate metabolic process] which results in increased abundance of the compound], in Blood (PMID 30099449)
- [Streptozocin results in decreased urate metabolic process] which results in increased abundance of the compound, in Blood (PMID 28700904)
- TLR4 gene mutant form inhibits the reaction [[Cyclosporine results in decreased urate metabolic process] which results in increased abundance of the compound], in Plasma (PMID 27585667)
- [Trichloroethylene results in decreased urate metabolic process] which results in increased abundance of the compound, in Serum (PMID 33132242)
- trichostatin A inhibits the reaction [[Cisplatin results in decreased urate metabolic process] which results in increased abundance of the compound], in Serum (PMID 29476062)
- [Vancomycin results in decreased urate metabolic process] which results in increased abundance of the compound, in Blood (PMID 28549670)
- [Zinc Oxide results in decreased urate metabolic process] which results in increased abundance of the compound, in Serum (PMID 33236829)
- [Diclofenac results in increased urea cycle] which results in increased abundance of the compound, in Serum (PMID 31332906)
- Ondansetron promotes the reaction [[Diclofenac results in increased urea cycle] which results in increased abundance of the compound], in Serum (PMID 31332906)
- [[2-chloro-N-(4-chlorobiphenyl-2-yl)nicotinamide co-treated with Captan co-treated with Chlorpyrifos co-treated with thiacloprid co-treated with Thiophanate co-treated with Ziram] affects urea metabolic process] which affects the abundance of the compound, in Urine (PMID 32745781)
- 3-(4-chlorophenylselanyl)-1-methyl-1H-indole inhibits the reaction [[Lipopolysaccharides affects urea metabolic process] which results in increased abundance of the compound] (PMID 33038329)
- [Adenine affects urea metabolic process] which results in increased abundance of the compound, in Serum (PMID 36849798)
- [arsenite affects urea metabolic process] which results in increased abundance of the compound, in Lung (PMID 38703806)
- [arsenite affects urea metabolic process] which results in increased abundance of the compound, in Serum (PMID 38703806)
- Benzoic Acid inhibits the reaction [[Adenine affects urea metabolic process] which results in increased abundance of the compound], in Serum (PMID 36849798)
- beta-amyrin inhibits the reaction [[[Lipopolysaccharides co-treated with IFNG protein] affects urea metabolic process] which results in decreased abundance of the compound], in Brain, Microglia, Cells, Cultured (PMID 29501766)
- [cadmium acetate affects urea metabolic process] which results in increased abundance of the compound, in Serum (PMID 37128655)
- [Cadmium affects urea metabolic process] which results in increased abundance of the compound, in Serum (PMID 39842396)
- [[Cadmium co-treated with Arsenic co-treated with Mercury co-treated with Diclofenac co-treated with flumequine] affects urea metabolic process] which results in increased abundance of the compound, in Plasma (PMID 38945390)
- [[Cadmium co-treated with imidacloprid] affects urea metabolic process] which results in increased abundance of the compound, in Serum (PMID 39842396)
- [Carbon Tetrachloride affects urea metabolic process] which results in increased abundance of the compound, in Serum (PMID 34029542)
- [Cisplatin affects urea metabolic process] which results in increased abundance of the compound, in Serum (PMID 34476871)
- Curcumin inhibits the reaction [[Dibutyl Phthalate affects urea metabolic process] which results in increased abundance of the compound], in Serum (PMID 33729022)
- Dexamethasone affects the reaction [[Lipopolysaccharides affects urea metabolic process] which results in increased abundance of the compound], in Serum (PMID 37177863)
- Dexamethasone inhibits the reaction [[[IL10 protein co-treated with Lipopolysaccharides] affects urea metabolic process] which results in increased abundance of the compound], in Serum (PMID 37177863)
- [Dibutyl Phthalate affects urea metabolic process] which results in increased abundance of the compound, in Serum (PMID 33729022)
- [Dietary Fats results in increased urea metabolic process] which results in decreased abundance of the compound, in Blood (PMID 32035863)
- [Diethylhexyl Phthalate affects urea metabolic process] which results in increased abundance of the compound, in Serum (PMID 32500380)
- [Doxorubicin affects urea metabolic process] which results in increased abundance of the compound, in Heart (PMID 36100043)
- erastin inhibits the reaction [Quercetin inhibits the reaction [[ochratoxin A affects urea metabolic process] which results in increased abundance of the compound]], in Serum (PMID 39053875)
- [Folic Acid affects urea metabolic process] which results in increased abundance of the compound, in Serum (PMID 33404076)
- ganoderic acid A inhibits the reaction [[Carbon Tetrachloride affects urea metabolic process] which results in increased abundance of the compound], in Serum (PMID 34029542)
- [HNK-102 affects urea metabolic process] which results in increased abundance of the compound, in Serum (PMID 28078916)
- [[IL10 protein co-treated with Lipopolysaccharides] affects urea metabolic process] which results in increased abundance of the compound, in Serum (PMID 37177863)
- [imidacloprid affects urea metabolic process] which results in increased abundance of the compound, in Serum (PMID 39842396)
- Lignin analog promotes the reaction [[Dietary Fats results in increased urea metabolic process] which results in decreased abundance of the compound], in Blood (PMID 32035863)
- [Lipopolysaccharides affects urea metabolic process] which results in increased abundance of the compound (PMID 33038329)
- [Lipopolysaccharides affects urea metabolic process] which results in increased abundance of the compound, in Serum (PMID 37177863)
- [Lipopolysaccharides affects urea metabolic process] which results in increased abundance of the compound, in Kidney (PMID 36807594)
- [[Lipopolysaccharides co-treated with IFNG protein] affects urea metabolic process] which results in decreased abundance of the compound, in Brain, Microglia, Cells, Cultured (PMID 29501766)
- [Methamphetamine affects urea metabolic process] which results in increased abundance of the compound, in Serum (PMID 37567421)
- [[Microplastics results in increased abundance of Polystyrenes analog] which affects urea metabolic process] which results in increased abundance of the compound, in Serum (PMID 39053876)
- Nicorandil inhibits the reaction [[Folic Acid affects urea metabolic process] which results in increased abundance of the compound], in Serum (PMID 33404076)
- [ochratoxin A affects urea metabolic process] which results in increased abundance of the compound, in Serum (PMID 39053875)
- pevonedistat inhibits the reaction [[Cisplatin affects urea metabolic process] which results in increased abundance of the compound], in Serum (PMID 34476871)
- protocatechuic acid inhibits the reaction [[Lipopolysaccharides affects urea metabolic process] which results in increased abundance of the compound], in Kidney (PMID 36807594)
- Quercetin inhibits the reaction [[ochratoxin A affects urea metabolic process] which results in increased abundance of the compound], in Serum (PMID 39053875)
- [[sodium arsenite results in increased abundance of Arsenic] which affects urea metabolic process] which results in increased abundance of the compound, in Serum (PMID 37879473)
- Sodium Selenite inhibits the reaction [[[Cadmium co-treated with Arsenic co-treated with Mercury co-treated with Diclofenac co-treated with flumequine] affects urea metabolic process] which results in increased abundance of the compound], in Plasma (PMID 38945390)
- TLR4 protein affects the reaction [Dexamethasone inhibits the reaction [[[IL10 protein co-treated with Lipopolysaccharides] affects urea metabolic process] which results in increased abundance of the compound]], in Serum (PMID 37177863)
- TLR4 protein affects the reaction [[[IL10 protein co-treated with Lipopolysaccharides] affects urea metabolic process] which results in increased abundance of the compound], in Serum (PMID 37177863)
- TLR4 protein affects the reaction [[Lipopolysaccharides affects urea metabolic process] which results in increased abundance of the compound], in Serum (PMID 37177863)
- TLR4 protein affects the reaction [TNFRSF1A protein affects the reaction [[[IL10 protein co-treated with Lipopolysaccharides] affects urea metabolic process] which results in increased abundance of the compound]], in Serum (PMID 37177863)
- [TLR4 protein co-treated with TNFRSF1A protein] affects the reaction [[[IL10 protein co-treated with Lipopolysaccharides] affects urea metabolic process] which results in increased abundance of the compound], in Serum (PMID 37177863)
- TNFRSF1A protein affects the reaction [Dexamethasone inhibits the reaction [[[IL10 protein co-treated with Lipopolysaccharides] affects urea metabolic process] which results in increased abundance of the compound]], in Serum (PMID 37177863)
- TNFRSF1A protein affects the reaction [[[IL10 protein co-treated with Lipopolysaccharides] affects urea metabolic process] which results in increased abundance of the compound], in Serum (PMID 37177863)
- TNFRSF1A protein affects the reaction [[Lipopolysaccharides affects urea metabolic process] which results in increased abundance of the compound], in Serum (PMID 37177863)
- TNFRSF1A protein affects the reaction [TLR4 protein affects the reaction [[[IL10 protein co-treated with Lipopolysaccharides] affects urea metabolic process] which results in increased abundance of the compound]], in Serum (PMID 37177863)
- [TNFRSF1A protein co-treated with TLR4 protein] affects the reaction [[Lipopolysaccharides affects urea metabolic process] which results in increased abundance of the compound], in Serum (PMID 37177863)
- 1,1-dimethylbutyl-1-deoxy-Delta(9)-THC inhibits the reaction [[lipopolysaccharide, E coli O55-B5 affects urea transport] which results in decreased secretion of the compound], in Brain, Microglia, Cells, Cultured (PMID 30620895)
- 2-chloro-5-nitrobenzanilide affects the reaction [caryophyllene inhibits the reaction [[lipopolysaccharide, E coli O55-B5 affects urea transport] which results in decreased secretion of the compound]], in Brain, Microglia, Cells, Cultured (PMID 30620895)
- caryophyllene inhibits the reaction [[lipopolysaccharide, E coli O55-B5 affects urea transport] which results in decreased secretion of the compound], in Brain, Microglia, Cells, Cultured (PMID 30620895)
- Imipramine affects the reaction [caryophyllene inhibits the reaction [[lipopolysaccharide, E coli O55-B5 affects urea transport] which results in decreased secretion of the compound]], in Brain, Microglia, Cells, Cultured (PMID 30620895)
- Imipramine inhibits the reaction [[lipopolysaccharide, E coli O55-B5 affects urea transport] which results in decreased secretion of the compound], in Brain, Microglia, Cells, Cultured (PMID 30620895)
- iodopravadoline inhibits the reaction [1,1-dimethylbutyl-1-deoxy-Delta(9)-THC inhibits the reaction [[lipopolysaccharide, E coli O55-B5 affects urea transport] which results in decreased secretion of the compound]], in Brain, Microglia, Cells, Cultured (PMID 30620895)
- iodopravadoline inhibits the reaction [caryophyllene inhibits the reaction [[lipopolysaccharide, E coli O55-B5 affects urea transport] which results in decreased secretion of the compound]], in Brain, Microglia, Cells, Cultured (PMID 30620895)
- [lipopolysaccharide, E coli O55-B5 affects urea transport] which results in decreased secretion of the compound, in Brain, Microglia, Cells, Cultured (PMID 30620895)

Compound: Urea (MeSH D014508)
